Organism: Homo sapiens

Regulation collected from pathway and interaction resources:
Signalling regulators without a cited paper, each inhibits [this gene product]: SNCA [Wang]
AR (Androgen receptor) regulates transcription of [this gene product] [HTRIdb; PMID 20610535]
Small molecules without a cited paper, each acts on [this gene product]: 11556711, 25183872, 387447 [CancerDrugsDB]
Binding partners, no direction known: ADRM1 [HINT, Wang; PMID 26496610, 33961781]; ATXN7 [HPRD, Lit-BM-17, SPIKE; PMID 11734547, 16713569]; CCDC85B [HPRD, SPIKE; PMID 16189514]; FKBP8 [HINT, InnateDB, Lit-BM-17; PMID 17573772, 19546213]; HSPB1 [Lit-BM-17, Wang; PMID 25277244]; PAAF1 [HINT, HPRD, IntAct, SPIKE, Wang; PMID 17353931, 26496610, 33961781, 15831487, 17145710]; PSMA1 [HINT, Macrophage, Wang; PMID 19490896, 28292943, 35271311, 15653075, 9620878, 9741626]; PSMA2 [Macrophage, Wang; PMID 15653075, 9620878, 9741626]; PSMA3 [Macrophage, Wang; PMID 15653075, 9620878, 9741626]; PSMA4 [HINT, Macrophage, Wang; PMID 27342858, 27428775, 27791164, 28292943, 28541292, 29636472, 30479383, 32783951, 35271311, 35477760, 35858375, 15653075, 9620878, 9741626]; PSMA5 [HINT, Macrophage, Wang; PMID 30479383, 35271311, 35477760, 15653075, 9620878, 9741626]; PSMA6 [Macrophage, Wang; PMID 15653075, 9620878, 9741626]; PSMA7 [HINT, HPRD, Macrophage, Wang; PMID 11361004, 27342858, 27428775, 27791164, 28292943, 28541292, 29636472, 30479383, 32783951, 35477760, 35858375, 15653075, 9620878, 9741626]; PSMB1 [Macrophage, Wang; PMID 9620878, 9741626]; PSMB10 [Macrophage, Wang; PMID 15653075]; PSMB2 [HINT, Macrophage, Wang; PMID 35271311, 35858375, 9620878, 9741626]; PSMB3 [HINT, Macrophage, Wang; PMID 33961781, 35271311, 15653075, 9620878, 9741626]; PSMB4 [Macrophage, Wang; PMID 15653075, 9620878, 9741626]; PSMB5 [Macrophage, Wang; PMID 9620878, 9741626]; PSMB6 [Macrophage, Wang; PMID 15653075, 9620878, 9741626]; PSMB7 [Macrophage, Wang; PMID 15653075, 9620878, 9741626]; PSMB8 [Macrophage, Wang; PMID 15653075, 9620878, 9741626]; PSMB9 [Macrophage, Wang; PMID 15653075]; PSMC2 [HINT, HPRD, IntAct, Macrophage, SPIKE, Wang; PMID 10625621, 11361004, 19490896, 22901813, 26496610, 27342858, 27428775, 27791164, 28292943, 28541292, 28689658, 29636472, 30217970, 30479383, 32783951, 33961781, 35271311, 35477760, 35858375, 9476896, 16189514]; PSMC3 [HINT, Macrophage, Wang; PMID 26496610, 27342858, 27791164, 29636472, 30479383, 32783951, 33961781, 35271311, 35477760, 9476896]; PSMC4 [HINT, IntAct, Macrophage, SPIKE, Wang; PMID 17353931, 19490896, 26496610, 27342858, 27428775, 27791164, 28292943, 28541292, 29636472, 30479383, 32783951, 33961781, 35271311, 35477760, 35858375, 9476896, 17145710]; PSMC5 [HINT, Macrophage, Wang; PMID 11361004, 19490896, 26496610, 27342858, 27428775, 27791164, 28292943, 28541292, 28689658, 29636472, 30479383, 32783951, 33961781, 35271311, 35477760, 35858375, 9476896]; PSMC6 [HINT, IntAct, Macrophage, Wang; PMID 19490896, 26496610, 27342858, 27428775, 27791164, 28541292, 29636472, 30479383, 32783951, 35271311, 35477760, 35858375, 9476896]; PSMD1 [HINT, Macrophage, Wang; PMID 19490896, 26496610, 28292943, 30479383, 33961781, 35271311, 35477760, 9476896]; PSMD10 [HINT, IntAct, SPIKE, Wang; PMID 17353931, 19490896, 26496610, 33961781, 17145710]
Binding partners, no direction known: PSMD11 [HINT, Macrophage, Wang; PMID 26496610, 35271311, 9476896]; PSMD12 [HINT, Wang; PMID 26496610, 33961781, 35271311]; PSMD13 [HINT, IntAct, Macrophage, SPIKE, Wang; PMID 17353931, 26496610, 33961781, 35271311, 9476896]; PSMD14 [HINT, Wang; PMID 19615732, 26496610, 27791164, 29636472, 30479383, 32783951, 35477760]; PSMD2 [HINT, HPRD, HuRI, IntAct, Macrophage, SPIKE, Wang; PMID 10625621, 19490896, 22901813, 26496610, 27428775, 27791164, 28292943, 28689658, 29636472, 30217970, 30479383, 32783951, 33961781, 35271311, 35477760, 35858375, 16189514, 19060904, 25416956, 32296183, 9476896]; PSMD3 [HINT, Macrophage, Wang; PMID 26496610, 30479383, 33961781, 35271311, 9476896]; PSMD4 [HINT, IntAct, Macrophage, SPIKE, Wang; PMID 16990800, 26496610, 33961781, 35271311, 9476896]; PSMD5 [HINT, HPRD, HuRI, IntAct, Macrophage, SPIKE, Wang; PMID 10625621, 19490896, 22901813, 26496610, 30217970, 33961781, 25416956, 31515488, 32296183, 9476896, 16189514]; PSMD6 [HINT, IntAct, Macrophage, SPIKE, Wang; PMID 17353931, 26496610, 27428775, 27791164, 28292943, 28541292, 29636472, 30479383, 32783951, 33961781, 35271311, 35477760, 9476896, 17145710]; PSMD7 [HINT, HPRD, Macrophage, SPIKE, Wang; PMID 19615732, 26496610, 33961781, 35271311, 6188845, 9476896, 16189514]; PSMD8 [Macrophage, Wang; PMID 9476896]; TRAF6 [CancerCellMap, HINT, HPRD, InnateDB, NetPath, SPIKE, Wang; PMID 14743216, 17353931, 17145710]; UCHL5 [HINT, Wang; PMID 18922472, 19490896, 19615732, 26496610, 33961781]; VCP [HPRD, IntAct; PMID 9452483, 32814053]

Intercellular roles and location: intracellular
NetPath pathways: Tumor necrosis factor (TNF) alpha

Target: PSMC1
Identifier: P62191
Protein name: 26S proteasome regulatory subunit 4